PMID:23798425 H3c6 mouse
Organism: Mus musculus
Type: Gene Ontology causal activity model

Activities:
1. sequence-specific DNA binding, enabled by Pou5f1 [direct assay: PMID 23798425]
   occurs in: chromatin [PMID 23798425]
   is causally upstream of, positive effect (+) stem cell population maintenance [mutant phenotype: PMID 23798425]
2. histone H3K56ac reader activity, enabled by Pou5f1 [direct assay: PMID 23798425]
   occurs in: nucleus [PMID 23798425]
   is causally upstream of, positive effect (+) stem cell population maintenance [direct assay, mutant phenotype: PMID 23798425]
3. DNA binding, enabled by H3c6 [direct assay: PMID 23798425]
   occurs in: chromatin [PMID 23798425]
4. DNA binding, enabled by Sox2 [direct assay: PMID 23798425]
   occurs in: chromatin [PMID 23798425]
5. DNA binding, enabled by Nanog [direct assay: PMID 23798425]
   occurs in: chromatin [PMID 23798425]
6. protein binding, enabled by H3c6 [physical interaction: PMID 23798425]
   occurs in: nucleus [PMID 23798425]
7. activity of H3c6 [mutant phenotype: PMID 23798425]
   part of: gene expression [PMID 23798425]

Gene products: H3c6, Nanog, Pou5f1, Sox2